# GABA-A receptor, alpha5-beta3-gamma3
Organism: Homo sapiens
Complex Portal accession: CPX-8575
Also called: GABA-A (a5-b3-g3) receptor; GABRA5/GABRB3/GABRG3 receptor; GABA-A alpha5/beta3/gamma3 receptor; Gamma-aminobutyric acid (GABA-A) receptor
Assembly: Heteropentamer

Ligand-gated chloride channel which acts as the main driver of fast inhibitory neurotransmission in the nervous system. GABA (CHEBI:16865), the major inhibitory neurotransmitter in the vertebrate brain, mediates neuronal inhibition by binding to the GABA/benzodiazepine receptor and opening a chloride ion-selective pore. GABA-A receptor assemble in specific combinations of receptor subunits from a pool of nineteen in a cell-type specific manner, giving rise to receptors with distinct distributions and functions in both physiological and disease states. Predominantly expressed in the cerebral cortex, the GABA-A, alpha-5 receptor subtypes constitute less than 5% of the entire receptor population but up to 25% of the receptor subtype are located in the crucial learning and memory-associated area of the brain; the hippocampus. Largely absent at GABAergic synapses, exhibit little synaptic phasic inhibition, but abundant in the dendritic regions of extrasynaptic sites, and mediate tonic inhibition with continuously occurring smaller amplitude. Their many allosteric sites, which bind compounds with anticonvulsant, anti-anxiety, analgesic, sedative and anaesthetic properties make GABA-A receptors attractive drug targets: 1) Positive allosteric modulation of GABA-A alpha-5 receptor subtypes can selectively decrease hippocampal activity and reverse psychosis-like physiological and behavioural changes in rats; may potentially help treat patients with post-traumatic stress disorder (PTSD) and comorbid psychosis; allopregnanolone (CHEBI:50169), a naturally occurring progesterone derivative, is a PAM referred to as brexanolone when used for the medical treatment of moderate to severe postpartum depression. 2) Negative-allosteric modulators for reducing their tonic inhibition have been shown to enhance learning and memory in neurological disorders such as schizophrenia, Down syndrome, and autism with a possible alternative benzodiazepine binding site.

Properties: Most GABAA receptors contain one type of alpha and beta subunit, and a single gamma polypeptide in a ratio of 2:2:1; GABA-A receptor, alpha-5/beta-3/gamma-3 (a5b3g3) assembly is thought to contain 2 x a5, 2 x b3 and 1 x g3 subunits, arranged around a central chloride ion channel in a symmetrical fashion. Neurotransmitter binding site is typically at the extracellular interface between two neighboring subunits, where the principal face (+) is made up of three loops (A, B, and C), and the complementary face (-) of three beta-strands and one loop (D, E, F, or G). Binding sites for GABA and benzodiazepine are thought to be at the b3+/a5- and a5+/g3- at the principal and complementary interfaces, respectively. Receptor components comprise an extracellular domain (ECD) rich in beta-sheets, a transmembrane domain (TMD) consisting of four alpha helices, and two intracellular, unstructured loops; a short M1-2 and a longer M3-4 loop, connecting the alpha-helices. The ECDs harbor the sites for the natural agonist GABA and drugs, such as benzodiazepines, while the TMD hosts the binding site for allosteric modulators such as endogenous neurosteroids.

Gene Ontology: GABA-A receptor activity (GO:0004890); extracellular ligand-gated monoatomic ion channel activity (GO:0005230); chloride channel activity (GO:0005254); gamma-aminobutyric acid signaling pathway (GO:0007214); benzodiazepine receptor activity (GO:0008503); GABA-A receptor complex (GO:1902711)

Components:
GABRB3 (Gamma-aminobutyric acid receptor subunit beta-3, UniProt P28472), 2 copies
GABRA5 (Gamma-aminobutyric acid receptor subunit alpha-5, UniProt P31644), 2 copies
GABRG3 (Gamma-aminobutyric acid receptor subunit gamma-3, UniProt Q99928), 1 copy

Ligands: Benzodiazepines (CHEBI:22720); ineffective without the presence of GABA.; Gamma-aminobutyric acid (CHEBI:16865)
Disease: Implicated in a variety of neurological and neuropsychiatric disorders resulting from the dysregulation of GABAergic synapses, including autism, Down syndrome, schizophrenia, stress and mood disorders. Increased activation of GABA-A alpha-5 receptor subtypes hinders learning and memory.
Rhea reactions: RHEA:29823
ChEMBL targets: CHEMBL3885577
Evidence: biological system reconstruction evidence based on paralogy evidence used in manual assertion (ECO:0005546)
References: PMID 30607899, PMID 28232865, PMID 35732272